Regulon: ybbH regulon
Species: Bacillus subtilis subsp. subtilis str. 168
Database: Abasy Atlas
Regulator gene: BSU01690, transcriptional regulator MurR-N-acetylmuramic acid

Repressed targets (6):
- ybbC (BSU01650), hypothetical protein: weak evidence
- ybbH (BSU01690), RpiR family transcriptional regulator: weak evidence
- ybbF (BSU01680), PTS system EIIBC component YbbF: weak evidence
- ybbE (BSU01670), hypothetical protein: weak evidence
- nagZ (BSU01660), N-acetylglucosaminidase lipoprotein: weak evidence
- murQ (BSU01700), N-acetylmuramic acid 6-phosphate etherase: weak evidence
